#; citZ-icd-mdh

Organism: Bacillus subtilis 168
Source: DBTBS 4.1

Genes; Synonyms; Direction; Genome position; function, COG ID and conserved groups, where given
citZ; citA2; -; 2981151..2982269; COG0372C; citZ-BAC citZ-STA
icd; citC; -; 2979716..2980987; COG0538C; citC-BAC citC-STA citC-BAC citC-STA
mdh; citH; -; 2978734..2979672; COG0039C; mdh-BAC-1 mdh-BAC-2 citM-BAC mdh-BAC-2
Operon evidence: Genome analysis
Reference: Jin S & Sonenshein AL (1994), Jin S, et al. (1996), Lapidus A, et al. (1997), Genbank AF008220
Comments: internal promoters in front of icd and mdh
Binding factor
Regulation; Location; Absolute position; Binding seq.(cis-element); Experimental evidence
CcpA; Negative; +80:+97; 2982367..2982384; AATGTAAGCATTTTCTTT
Kim HJ, et al. (2002): PE DB RG SDM GS
CcpC; Negative; -11:+5; 2982459..2982474; ATAATGAGAATAGGCT
Jourlin-Castelli C, et al. (2000): RG GS FT Kim HJ, et al. (2002): PE DB RG SDM FT
CcpC; Negative; +21:+44; 2982420..2982443; TTATAAAAATTTGTTATGTTCTTT
Jourlin-Castelli C, et al. (2000): RG GS FT Kim HJ, et al. (2002): PE DB RG SDM FT
SigA; Promoter; -48:+18; 2982446..2982511; TATAGGTAAACATTTAACAAATGTCTGATTATTGTTTATAATGAGAATAGGCTTAAACTTAAATAA
Jin S, et al. (1994): PE
SigA; Promoter; -45:+18; 2981052..2981114; GCCTCTTGTTCAGACATCAAAATTGGGTTACACTTTAAATTGAATGTTAGGAAAAATCATTTT
Jin S, et al. (1994): PE
Terminator sequence; Absolute position; Position from stop codon; Free energy [kcal/mol]
Downstream of
AGAAAGGCTTGCTTAATACAGCCTTTCTCTTTTTACTA >>>> <<<<
mdh
